Relations of Homo sapiens MIR4726 in Comparative Toxicogenomics Database, through Pathway Commons

MIR4726 is affected by bisphenol A [PMID 31601247]; fulvestrant [PMID 31601247]; sodium arsenite [PMID 28972549].